Tumor necrosis factor-mediated signaling pathway 2 (Mouse)
GO-CAM causal activity model. Organism: Mus musculus.
Gene products: Eed, Nsmaf, Rack1, Smpd2, Tnf, Tnfrsf1a

Activities in causal order:
1. cytokine activity, enabled by Tnf [direct assay: PMID 14985352]
   occurs in: extracellular region [PMID 14985352]
   part of: tumor necrosis factor-mediated signaling pathway [PMID 10411298, PMID 14985352]
   directly positively regulates (+) step 2 (Tnfrsf1a tumor necrosis factor receptor activity) [direct assay: PMID 14985352]

2. tumor necrosis factor receptor activity, enabled by Tnfrsf1a [genetic interaction: PMID 14985352]
   occurs in: plasma membrane [PMID 12391233]
   part of: tumor necrosis factor-mediated signaling pathway [PMID 14985352]
   directly positively regulates (+) step 3 (Nsmaf signaling adaptor activity) [sequence orthology: PMID 8808629]

3. signaling adaptor activity, enabled by Nsmaf [sequence orthology: PMID 8808629]
   input: Tnfrsf1a [PMID 8808629]; Rack1 [PMID 12391233]
   occurs in: plasma membrane [PMID 12391233]
   part of: tumor necrosis factor-mediated signaling pathway [PMID 14985352, PMID 8808629]
   directly positively regulates (+) step 4 (Rack1 signaling adaptor activity)

4. signaling adaptor activity, enabled by Rack1 [sequence orthology: PMID 12391233]
   occurs in: plasma membrane [PMID 12391233]
   part of: tumor necrosis factor-mediated signaling pathway [PMID 12391233]
   directly positively regulates (+) step 5 (Eed enzyme activator activity) [sequence orthology: PMID 12391233]

5. enzyme activator activity, enabled by Eed [sequence orthology: PMID 20080539]
   input: Rack1 [PMID 20080539]
   occurs in: plasma membrane [PMID 20080539]
   part of: tumor necrosis factor-mediated signaling pathway [PMID 20080539]
   directly positively regulates (+) step 6 (Smpd2 sphingomyelin phosphodiesterase activity) [sequence orthology: PMID 20080539]

6. sphingomyelin phosphodiesterase activity, enabled by Smpd2 [direct assay: PMID 9520418]
   occurs in: plasma membrane [PMID 20080539]
   part of: ceramide metabolic process [PMID 9520418]

7. tumor necrosis factor-mediated signaling pathway
   positively regulates (+) step 8 (ceramide metabolic process) [direct assay, mutant phenotype: PMID 10411298, PMID 14985352]

8. ceramide metabolic process
   primary output: ceramide [PMID 10411298]